MNXR183131: reaction in the MetaNetX namespace

Reaction: (GalA)2 = 2 Pectate + H2O
Not balanced or not checked.

The same reaction in each source database:
- ModelSEED rxn39667: H2O + 2 Pectate = (GalA)2
